Class I PI3K signaling events mediated by Akt
Signed pathway graph from NCI-PID. Organism: Homo sapiens.

- PI-3-4-5-P3 activates or gives rise to (+) AKT1; AKT3; AKT2
- PDPK1 activates or gives rise to (+) AKT3; AKT2
- AKT2 activates or gives rise to (+) TBC1D4
- CDKN1A is released or formed from CDKN1A, AKT2
- CDKN1A activates or gives rise to (+) CDKN1A
- CDKN1A suppresses (-) negative regulation of cell cycle (process)
- TBC1D4 activates or gives rise to (+) SLC2A4
- SLC2A4 promotes (+) glucose import (process)
- DNA-PKcs activates or gives rise to (+) AKT1
- FOXO1-3a-4 activates or gives rise to (+) FOXO1-3a-4-inactive
- GSK3 activates or gives rise to (+) GSK3-inactive
- PDK1/Src/Hsp90 activates or gives rise to (+) AKT1
- mTORC2 activates or gives rise to (+) AKT1
- AKT1 activates or gives rise to (+) BAD/BCL-XL; FOXO1-3a-4-inactive; GSK3-inactive; CDKN1B; CASP9; CHUK
- AKT1/RAF1 is a complex of RAF1, AKT1
- AKT1/RAF1 suppresses (-) MAPKKK cascade (process)
- CASP9 promotes (+) cell survival (process)
- p27Kip1/14-3-3 family is a complex of KPNA1, 14-3-3 family, CDKN1B
- p27Kip1/14-3-3 family suppresses (-) negative regulation of cell cycle (process)
- p27Kip1/KPNA1 is a complex of KPNA1, 14-3-3 family, CDKN1B
- AKT2/p21CIP1 is a complex of AKT1, CDKN1A, AKT2
- AKT2/p21CIP1 promotes (+) negative regulation of cell cycle (process)
- GSK3-inactive promotes (+) G1/S transition of mitotic cell cycle (process)
- FOXO1-3a-4/14-3-3 family is a complex of 14-3-3 family, FOXO1-3a-4-inactive
- FOXO1-3a-4/14-3-3 family promotes (+) cell survival (process)
- FOXO1-3a-4/14-3-3 family suppresses (-) negative regulation of cell cycle (process)
- BAD/BCL-XL activates or gives rise to (+) BAD/BCL-XL
- BAD/BCL-XL/YWHAZ is a complex of YWHAZ, BAD/BCL-XL
- BCL-XL is released or formed from PRKACA, BAD/BCL-XL/YWHAZ
- BCL-XL promotes (+) cell survival (process)
- BAD/YWHAZ is a complex of BAD/BCL-XL/YWHAZ
- AKT1/ASK1 is a complex of response to stress, MAP3K5, AKT1
- AKT1/ASK1 suppresses (-) JNK cascade (process)

Genes (19): AKT1, AKT2, AKT3, BAD, BCL2L1, CASP9, CDKN1A, CDKN1B, CHUK, KPNA1, MAP3K5, PDK1, PDPK1, PRKACA, PRKDC, RAF1, SLC2A4, TBC1D4, YWHAZ